Organism: Rattus norvegicus
Assembly: Heterodimer

Components:
Bcl2l1 (Bcl-2-like protein 1, UniProt P53563-1), 1 copy
Bid (BH3-interacting domain death agonist, UniProt Q9JLT6), 1 copy

Evidence: biological system reconstruction evidence based on orthology evidence used in manual assertion (ECO:0005544)
References: PMID 14634621

Complex: BID:BCL-XL complex
Complex Portal accession: CPX-2038
Also called: BID:BCL-XL; BID:BCLXL; BCL-XL:BID; BCLXL:BID

BH3 domain-containing BID interacts with BCL-XL. BCL-XL inhibits BID-induced cytochrome C leakage from mitochondria without ameliorating BID processing or tBID translocation to mitochondria.

Gene Ontology: negative regulation of apoptotic process (GO:0043066); BID-BCL-xl complex (GO:1990346)